Peptidoglycan biosynthesis in Vesicomyosocius okutanii subsp. Calyptogena okutanii (strain HA)

Class: Cell wall biogenesis

Member: D-alanine--D-alanine ligase, gene ddl (COSY_0701), UniProt A5CW55, EC 6.3.2.4
  2 D-alanine + ATP = D-alanyl-D-alanine + ADP + phosphate + H(+) [RHEA:11224]
  Cofactors: Mg(2+), Mn(2+)
  Location: Cytoplasm
  Function: Cell wall formation.
  Evidence for the pathway: by sequence model
Member: Phospho-N-acetylmuramoyl-pentapeptide-transferase, gene mraY (COSY_0291), UniProt A5CXA6, EC 2.7.8.13
  UDP-N-acetyl-alpha-D-muramoyl-L-alanyl-gamma-D-glutamyl-meso-2,6-diaminopimeloyl-D-alanyl-D-alanine + di-trans,octa-cis-undecaprenyl phosphate = di-trans,octa-cis-undecaprenyl diphospho-N-acetyl-alpha-D-muramoyl-L-alanyl-D-glutamyl-meso-2,6-diaminopimeloyl-D-alanyl-D-alanine + UMP [RHEA:28386]
  Cofactors: Mg(2+)
  Location: Cell inner membrane; Multi-pass membrane protein
  Evidence for the pathway: by sequence model
Member: UDP-N-acetylglucosamine 1-carboxyvinyltransferase, gene murA (COSY_0554), UniProt A5CWI9, EC 2.5.1.7
  phosphoenolpyruvate + UDP-N-acetyl-alpha-D-glucosamine = UDP-N-acetyl-3-O-(1-carboxyvinyl)-alpha-D-glucosamine + phosphate [RHEA:18681]
  Location: Cytoplasm
  Evidence for the pathway: by sequence model
Member: UDP-N-acetylmuramate--L-alanine ligase, gene murC (COSY_0699), UniProt A5CW53, EC 6.3.2.8
  UDP-N-acetyl-alpha-D-muramate + L-alanine + ATP = UDP-N-acetyl-alpha-D-muramoyl-L-alanine + ADP + phosphate + H(+) [RHEA:23372]
  Location: Cytoplasm
  Evidence for the pathway: by sequence model
Member: UDP-N-acetylglucosamine--N-acetylmuramyl-(pentapeptide) pyrophosphoryl-undecaprenol N-acetylglucosamine transferase, gene murG (COSY_0460), UniProt A5CWW1, EC 2.4.1.227
  di-trans,octa-cis-undecaprenyl diphospho-N-acetyl-alpha-D-muramoyl-L-alanyl-D-glutamyl-meso-2,6-diaminopimeloyl-D-alanyl-D-alanine + UDP-N-acetyl-alpha-D-glucosamine = di-trans,octa-cis-undecaprenyl diphospho-[N-acetyl-alpha-D-glucosaminyl-(1->4)]-N-acetyl-alpha-D-muramoyl-L-alanyl-D-glutamyl-meso-2,6-diaminopimeloyl-D-alanyl-D-alanine + UDP + H(+) [RHEA:31227]
  Location: Cell inner membrane; Peripheral membrane protein; Cytoplasmic side
  Evidence for the pathway: by sequence model
